TNNI3 (Homo sapiens): relations recorded in Comparative Toxicogenomics Database
This database curates links between chemicals and genes. Its gene-to-gene pairs are inferred by rule, often only because both genes are linked to the same chemical, so the cited papers may not show a direct effect.

TNNI3 has its expression controlled by NOG [PMID 27188386].
TNNI3 is affected by 5-aza-2'-deoxycytidine [PMID 23300844]; 5-fluorouracil [PMID 15352031]; Lactic Acid [PMID 30851411]; N-methyl-4-phenylpyridinium [PMID 24810058]; acetylsalicylic acid [PMID 11906190]; aldehyde [PMID 25014914]; all-trans-retinoic acid [PMID 23724009, 34742744]; benzo[a]pyrene [PMID 20106945, 27901495]; bis(2-ethylhexyl) phthalate [PMID 31163220]; bisphenol A [PMID 18007998, 31566189]; butanal [PMID 26079696]; cadmium atom [PMID 36321828]; carbamazepine [PMID 25979313]; cisplatin [PMID 23300844, 27392435]; cocaine [PMID 12359538]; cyclophosphamide [PMID 17562616, 18548196, 35762198]; dicrotophos [PMID 28302478]; dorsomorphin [PMID 27188386]; doxorubicin [PMID 19801490, 28940058, 29385562, 29803840, 30031762]; entinostat [PMID 27188386]; lead(0) [PMID 28903495]; melphalan [PMID 18548196]; methamphetamine [PMID 16338525, 35863504]; methylmercury chloride [PMID 23179753, 27188386]; paracetamol [PMID 29067470].
TNNI3 is affected by pentanal [PMID 26079696]; perphenazine [PMID 14742781]; phenylmercury acetate [PMID 26272509, 27188386]; ponatinib [PMID 25304212]; propanal [PMID 26079696]; sunitinib [PMID 31533062]; thimerosal [PMID 27188386]; trichostatin A [PMID 24935251, 26272509, 27188386, 28542535]; triclosan [PMID 30510588]; valproic acid [PMID 19136453, 21427059, 25979313, 27188386, 29154799]; vorinostat [PMID 27188386].